Organism: Xylella fastidiosa (strain M23)

Sub-pathway: 7,8-dihydroneopterin triphosphate from GTP
Step 1 of 1: GTP cyclohydrolase 1, gene folE (XfasM23_0871), UniProt B2I4L2, EC 3.5.4.16
  GTP + H2O = 7,8-dihydroneopterin 3'-triphosphate + formate + H(+) [RHEA:17473]
  Evidence for the pathway: by sequence model
Step 1 of 1: GTP cyclohydrolase FolE2, gene folE2 (XfasM23_0825), UniProt B2IAI3, EC 3.5.4.16
  GTP + H2O = 7,8-dihydroneopterin 3'-triphosphate + formate + H(+) [RHEA:17473]
  Function: Converts GTP to 7,8-dihydroneopterin triphosphate.
  Evidence for the pathway: by sequence model

Pathway: 7,8-dihydroneopterin triphosphate biosynthesis (cofactor biosynthesis) in Xylella fastidiosa (strain M23).
